Subunit: ALKBH3
Organism: Homo sapiens

Complexes listed under this subunit:
ALKBH3 x4 [PDB; PDB:8jnk, PDB:8jnr]